preQ0 biosynthesis (MetaCyc pathway; reactions matched in BKMS-react)

- GTP cyclohydrolase I (EC 3.5.4.16) [Homo sapiens GCH1; Mus musculus Gch1; Saccharomyces cerevisiae S288C FOL2; Escherichia coli K-12 folE; Arabidopsis thaliana GCH1; Bacillus subtilis subsp. subtilis str. 168 folE, folE2]: GTP + H2O = formate + 7,8-dihydroneopterin 3'-triphosphate
   note: four-step reaction (see R00428+R05046+R05048+R04639); natural substrates
   ids: KEGG R00424; MetaCyc GTP-CYCLOHYDRO-I-RXN; SABIO-RK 9177; BRENDA BR22737
- 7-cyano-7-deazaguanine synthase (EC 6.3.4.20) [Escherichia coli K-12 queC; Bacillus subtilis subsp. subtilis str. 168 queC]: 7-carboxy-7-carbaguanine + NH3 + ATP = 7-cyano-7-carbaguanine + ADP + phosphate + H2O
   note: natural substrates
   ids: MetaCyc RXN-12093; BRENDA BR50022
- 6-carboxytetrahydropterin synthase (EC 4.1.2.50) [Escherichia coli K-12 queD; Bacillus subtilis subsp. subtilis str. 168 queD]: 7,8-dihydroneopterin 3'-triphosphate + H2O = 6-carboxy-5,6,7,8-tetrahydropterin + acetaldehyde + triphosphate
   note: natural substrates, multi-step reaction
   ids: MetaCyc RXN0-5507; BRENDA BR50066
- 7-carboxy-7-deazaguanine synthase (EC 4.3.99.3) [Escherichia coli K-12 queE; Bacillus subtilis subsp. subtilis str. 168 queE]: 6-carboxy-5,6,7,8-tetrahydropterin = 7-carboxy-7-carbaguanine + NH3
   note: natural substrates
   ids: MetaCyc RXN0-6575; BRENDA BR50129
Gene names in square brackets are Swiss-Prot proteins with that EC number.